# Isopimaradienal <=> Isopimaric acid
KEGG reaction R09114

[Equation]
Isopimaradienal <=> Isopimaric acid

[Compounds]
Isopimaric acid (C09118, C20H30O2)
Isopimaradienal (C18222, C20H30O)

[Substrate-product pairs]
Isopimaric acid / Isopimaradienal (RC01563)

[Pathways]
Diterpenoid biosynthesis (map00904)
Biosynthesis of secondary metabolites (map01110)

[Comment]
incomplete reaction
